Complex: IRAK1-MYD88-SYK-TLR4 complex
Species: Homo sapiens
Database: CORUM
Description: Syk associates constitutively with TLR4 and MyD88 in monocytes and plays a role in LPS-induced TLR4 tyrosine phosphorylation and concomitant transient association of IRAK-1 with this complex. IRAK-1 is only transiently recruited to the complex within 1 min of LPS engagement and dissociates by 30 min.
Synonyms: SYK-TLR4-MyD88-IRAK1 complex
Functions: positive regulation of cytokine production; pattern recognition receptor signaling pathway; toll-like receptor signaling pathway; MyD88-dependent toll-like receptor signaling pathway; response to lipopolysaccharide; regulation of interleukin-10 production; regulation of interleukin-12 production; toll-like receptor 4 signaling pathway; defense response to bacterium; innate immune response; positive regulation of NF-kappaB transcription factor activity
Cell line: THP-1 cells, LPS stimulated
Purification: coimmunoprecipitation
Reference: PMID 17228323

Subunits (4):
- MYD88 (MYD88 innate immune signal transduction adaptor): Myeloid differentiation primary response protein MyD88
- SYK (spleen associated tyrosine kinase): Tyrosine-protein kinase SYK
- TLR4 (toll like receptor 4): Toll-like receptor 4
- IRAK1 (interleukin 1 receptor associated kinase 1): Interleukin-1 receptor-associated kinase 1
